sulfite oxidation IV (sulfite oxidase)

Source: MetaCyc pathway diagram

Identifier: PWY-5326

Processes:
1. O2 + H2O + sulfite => sulfate + hydrogen peroxide
   catalysed by: sulfite oxidase
